Steroid degradation: steps and enzymes across species

Class: Lipid metabolism. Curated in 5 organisms.

Members:
- 3-alpha-(or 20-beta)-hydroxysteroid dehydrogenase (EC 1.1.1.53), 3 proteins: androstan-3alpha,17beta-diol + NAD(+) = 17beta-hydroxyandrostanone + NADH + H(+)
- 3-oxosteroid 1-dehydrogenase (EC 1.3.99.4), 2 proteins: a 3-oxosteroid + A = a 3-oxo-Delta(1)-steroid + AH2
